MNXR160938: Phospholipase A2 (18:0/18:2(9Z,12Z)) (phosphatidylcholine)

Reaction: 1-18:0-2-lysophosphatidylcholine + (9Z,12Z)-octadecadienoate = Phosphatidylcholine(18:0/18:2(9Z,12Z)) + H2O
Not balanced or not checked.
Compounds:
- 1-18:0-2-lysophosphatidylcholine (MNXM1091651; biggM:1agpc180)
- (9Z,12Z)-octadecadienoate (MNXM1108069; chebi:30245), C18H31O2, charge -1, SMILES CCCCC/C=C\C/C=C\CCCCCCCC(=O)[O-]
- Phosphatidylcholine(18:0/18:2(9Z,12Z)) (MNXM1093752; biggM:pc180182n6)
- H2O (WATER; mnx:WATER), H2O, charge 0, SMILES [H]O[H]

The same reaction in each source database:
- BiGG PLA2PC_STC_LNA_c (Phospholipase A2 (18:0/18:2(9Z,12Z)) (phosphatidylcholine)): H+ + Linoleic acid (all cis C18:2) n-6 + 1-18:0-2-lysophosphatidylcholine = H2O H2O + Phosphatidylcholine(18:0/18:2(9Z,12Z))
